epinastine
Type: chemical
Organism: Homo sapiens
Identifier: CHEBI:51032

Targets:
epinastine (chemical) down-regulates the activity of HRH1 by chemical inhibition. PMID 18446005